Pathway figure: OncoboxPD: human 51 672 molecular pathways database with tools for activity calculating and visualization
Paper: OncoboxPD: human 51 672 molecular pathways database with tools for activity calculating and visualization. Marianna A. Zolotovskaia, et al. Comput Struct Biotechnol J. 2022;20:2280-2291. PMC9120235, F4
Candidate Homo sapiens genes, from OCR of the figure and alias matching: TNF, FADD, CD40, MADD, TNFSF11, CD40LG, SRC, TRADD, TAB1, TAB2, TOLLIP, MYD88, MAP2K3, MAP2K6, TIRAP, MAP2K4, MAP2K7

Caption: TRAF molecular pathway visualization using OncoboxPD software. Nodes correspond to individual pathway components or to their complexes. Color of every node reflects logarithm of mean CNR for all node components, according to a scale given with green upregulated, and red downregulated nodes. Grey nodes have no gene components, and no CNR values. Nodes that are unaffected (with CNR ∼ 1) are shown white. Red and green arrows stand for inhibitory and activating interactions, respectively. Ovals denote gene products, octagons - metabolites, hexagons – complexes, and other nodes (text labels without recognized molecular components) are shown as rectangles. A bold black border indicates outlier values that are outside of scale limits. In this example, RNA sequencing gene expression profile of thyroid papillary cancer sample TC15 was compared against six healthy thyroid samples from ANTE collection . A) Static pathway graph. B) Projection of dynamic interactive pathway graph. The figure can be found following the path: result file in Folders(“example” with green icon)->sample TC15 in Sample table-> Pathway activation level tab->TRAF Pathway-> static and dynamic graphs. (For interpretation of the references to color in this figure legend, the reader is referred to the web version of this article.)
